AGI-5198
organism not stated, Comparative Toxicogenomics Database, MeSH C581156

AGI-5198 results in decreased activity of protein:
- IDH1 (PMID 25391653)

Interactions in context:
- AGI-5198 inhibits the reaction [IDH1 protein mutant form results in increased abundance of alpha-hydroxyglutarate] (PMID 25895133)
